A KEGG ortholog group

Pathways
RNA degradation (map03018)

Functional classification
KEGG Orthology (KO) > Brite Hierarchies > Protein families: genetic information processing > Messenger RNA biogenesis
Messenger RNA biogenesis > Eukaryotic type > mRNA surveillance and transport factors > mRNA cycle factors > P-body specific factors
Messenger RNA biogenesis > Eukaryotic type > mRNA degradation factors > 5'-3' decay > Decapping complex

Name of this ortholog: enhancer of mRNA-decapping protein 4
KEGG ortholog K12616
Symbol: EDC4

Genes in model organisms
Homo sapiens (human): EDC4
Mus musculus (house mouse): Edc4
Drosophila melanogaster (fruit fly): Ge-1
Arabidopsis thaliana (thale cress): VCR, VCS
Rattus norvegicus (rat): Edc4
Danio rerio (zebrafish): edc4
Oryza sativa japonica (Japanese rice): 4330568, 4340825

References
Fenger-Gron M et al. Multiple processing body factors and the ARE binding protein TTP activate mRNA decapping. Mol Cell 20:905-15 (2005) doi:10.1016/j.molcel.2005.10.031
